catalase (HPII) (EC 1.11.1.6): catalytic mechanism

Catalase is a heme containing enzyme which catalyses the breakdown of hydrogen peroxide to water and molecular oxygen. It also has a peroxidase activity where the reduction of hydrogen peroxide is accompanied by the oxidation of another compound. Catalase is present in all aerobic cells. Its main function is to protect cells from the toxic effects of hydrogen peroxide. In eukaryotic organisms and in some prokaryotes catalase is a molecule composed of four identical subunits. Each of the subunits binds one protoheme IX group. Catalase HPII from Escherichia Coli is the largest known catalase. A unique covalent bond between the Cb of the essential Tyr415 and the Nd of His392 has been noted.
Reference protein: Catalase HPII, katE (P21179) of Escherichia coli (strain K12)
Reaction: 2 hydrogen peroxide (CHEBI:16240) => dioxygen (CHEBI:15379) + 2 water (CHEBI:15377)

Mechanism proposal 1 (rating 3 of 3): The mechanism proceeds via a two step process. In the first step, the enzyme is oxidised by hydrogen peroxide to an intermediate, Compound I, which in the second stage is reduced back to the original resting state releasing water and molecular oxygen. The total reaction is 2 moles of hydrogen peroxide gives 2 moles of water and one mole of oxygen. H2O2 enters the active site and binds to the heme Fe, histidine 128, and asparagine 201. The oxygen of H2O2 that is bound to the Fe donates a proton to the NE of histidine 128. Histidine 128 then in turn donates the proton to the other H2O2 oxygen bound to asparagine 201. This leaves water bound to asparagine which can then leave and the oxidised heme iron. A second molecule of hydrogen peroxide enters the active site and there is now an enzyme-compound 1-H2O2 complex, which evolves spontaneously to a compound II-like species in which formally a hydrogen atom has transferred (proton transfer to the oxoferryl oxygen and porphyrin radical of Compound I). In concert with this step a hydrogen atom is donated to His392 forming a positively charged imidazolium ring. This then acts as a general acid and donates it to the iron-bound hydroxide group, which leaves as water. Restoring the enzyme back to it's original state and releasing molecular oxygen and water.
Step 1. 
References: Catalase HPII of Escherichia coli catalyzes the conversion of protoheme to cis-heme d (PMID:8399141); Structure of catalase HPII from Escherichia coli at 1.9 A resolution. (PMID:10022351); Identification of a novel bond between a histidine and the essential tyrosine in catalase HPII of Escherichia coli. (PMID:9144772)

Catalytic residues:
- His392 (His392 in PDB 1iph chain A, CATH 2.40.180.10): proton shuttle (general acid/base)
- His128 (His128 in PDB 1iph chain A, CATH 2.40.180.10): proton shuttle (general acid/base)
- Asn201 (Asn201 in PDB 1iph chain A, CATH 2.40.180.10): electrostatic stabiliser
